Reaction: H2O + Isoquinyl-beta-D-galactopyranoside <-> beta-D-Galactose + Isoquinoline (SABIO-RK)

Escherichia coli: beta-galactosidase (EC 3.2.1.23).
  H2O + Isoquinyl-beta-D-galactopyranoside => Isoquinoline + beta-D-Galactose; rate law Michaelis-Menten; pH 7.5, 25 °C; kcat/Km(Isoquinyl-beta-D-galactopyranoside) 15 M^-1 s^-1, kcat 0.012 s^-1, Km(Isoquinyl-beta-D-galactopyranoside) 0.00086 ± 2e-05 M
Escherichia coli: beta-galactosidase (EC 3.2.1.23), ebgA (P06864), ebgC (P0AC73), ebgA (P06864). Source: The catalytic consequences of experimental evolution. Transition-state structure during catalysis by the evolved beta-galactosidases of Escherichia coli (ebg enzymes) changed by a single mutational event (PMID 2505746).
  H2O + Isoquinyl-beta-D-galactopyranoside => Isoquinoline + beta-D-Galactose
  values for mutant epg_b, pH 7.5, 25.0 °C: Km(Isoquinyl-beta-D-galactopyranoside) 0.00079 M, kcat(Isoquinyl-beta-D-galactopyranoside) 0.072 s^-1
  values for mutant epg_a, pH 7.5, 25.0 °C: Km(Isoquinyl-beta-D-galactopyranoside) 0.0014 M, kcat(Isoquinyl-beta-D-galactopyranoside) 0.048 s^-1
Escherichia coli: beta-galactosidase (EC 3.2.1.23), ebgA (P06864), ebgC (P0AC73), ebgC (P0AC73). Source: The catalytic consequences of experimental evolution. Transition-state structure during catalysis by the evolved beta-galactosidases of Escherichia coli (ebg enzymes) changed by a single mutational event (PMID 2505746).
  Isoquinyl-beta-D-galactopyranoside + H2O => beta-D-Galactose + Isoquinoline
  values for mutant epg_b, pH 7.5, 25.0 °C: Km(Isoquinyl-beta-D-galactopyranoside) 0.00079 M, kcat(Isoquinyl-beta-D-galactopyranoside) 0.072 s^-1
  values for mutant epg_a, pH 7.5, 25.0 °C: Km(Isoquinyl-beta-D-galactopyranoside) 0.0014 M, kcat(Isoquinyl-beta-D-galactopyranoside) 0.048 s^-1